Serine/threonine-protein kinase B-raf (BRAF, UniProt P15056)

Organism: Homo sapiens
Cofactors: 2 Zinc
EC: 2.7.11.1

Function:
Involved in the transduction of mitogenic signals from the cell membrane to the nucleus. May play a role in the postsynaptic responses of hippocampal neuron

Reactions catalysed:
Dual specificity mitogen-activated protein kinase kinase 2 => Dual specificity mitogen-activated protein kinase kinase 2 + Phosphate

Reactions it takes part in:
Serine/threonine-protein kinase B-raf => Serine/threonine-protein kinase B-raf
Ras-related protein Rap-1A + Serine/threonine-protein kinase B-raf => Serine/threonine-protein kinase B-raf + Ras-related protein Rap-1A

Regulation:
GTPase KRas activates (+) Serine/threonine-protein kinase B-raf